Light‐Sensitive Phenacyl Crosslinked Dextran Hydrogels for Controlled Delivery
PMC9306828
